thymidine 5'-monophosphate phosphodeoxyribohydrolase
KEGG reaction R12956

Equation
dTMP + H2O <=> Thymine + 2-Deoxy-D-ribose 1-phosphate

Compounds
* H2O (C00001, H2O)
* Thymine (C00178, C5H6N2O2)
* dTMP (C00364, C10H15N2O8P)
* 2-Deoxy-D-ribose 1-phosphate (C00672, C5H11O7P)

Substrate-product pairs
* Thymine / dTMP (RC00063)

Pathways
* Pyrimidine metabolism (map00240)
* Metabolic pathways (map01100)
* Nucleotide metabolism (map01232)

Enzymes
* pyrimidine-5'-nucleotide nucleosidase (EC 3.2.2.10)

Orthologs
* pyrimidine/purine-5'-nucleotide nucleosidase (ppnN, K06966): E. coli ppnN
